Organism: Homo sapiens

Regulation collected from pathway and interaction resources:
BIRC6+RPS27A complex activates [this gene product] [SIGNOR; PMID 34199813]
BIRC6+UBA52 complex activates [this gene product] [SIGNOR; PMID 34199813]
BIRC6+UBB complex activates [this gene product] [SIGNOR; PMID 34199813]
BIRC6+UBC complex activates [this gene product] [SIGNOR; PMID 34199813]
RPS27A+UBE2A complex activates [this gene product] [SIGNOR; PMID 34199813]
RPS27A+UBE2B complex activates [this gene product] [SIGNOR; PMID 34199813]
RPS27A+UBE2C complex activates [this gene product] [SIGNOR; PMID 34199813]
RPS27A+UBE2D1 complex activates [this gene product] [SIGNOR; PMID 34199813]
RPS27A+UBE2D2 complex activates [this gene product] [SIGNOR; PMID 34199813]
RPS27A+UBE2D3 complex activates [this gene product] [SIGNOR; PMID 34199813]
RPS27A+UBE2D4 complex activates [this gene product] [SIGNOR; PMID 34199813]
RPS27A+UBE2E1 complex activates [this gene product] [SIGNOR; PMID 34199813]
RPS27A+UBE2E2 complex activates [this gene product] [SIGNOR; PMID 34199813]
RPS27A+UBE2E3 complex activates [this gene product] [SIGNOR; PMID 34199813]
RPS27A+UBE2G1 complex activates [this gene product] [SIGNOR; PMID 34199813]
RPS27A+UBE2G2 complex activates [this gene product] [SIGNOR; PMID 34199813]
RPS27A+UBE2H complex activates [this gene product] [SIGNOR; PMID 34199813]
RPS27A+UBE2I complex activates [this gene product] [SIGNOR; PMID 34199813]
RPS27A+UBE2J1 complex activates [this gene product] [SIGNOR; PMID 34199813]
RPS27A+UBE2J2 complex activates [this gene product] [SIGNOR; PMID 34199813]
RPS27A+UBE2K complex activates [this gene product] [SIGNOR; PMID 34199813]
RPS27A+UBE2L3 complex activates [this gene product] [SIGNOR; PMID 34199813]
RPS27A+UBE2L5 complex activates [this gene product] [SIGNOR; PMID 34199813]
RPS27A+UBE2L6 complex activates [this gene product] [SIGNOR; PMID 34199813]
RPS27A+UBE2M complex activates [this gene product] [SIGNOR; PMID 34199813]
RPS27A+UBE2N complex activates [this gene product] [SIGNOR; PMID 34199813]
RPS27A+UBE2NL complex activates [this gene product] [SIGNOR; PMID 34199813]
RPS27A+UBE2Q1 complex activates [this gene product] [SIGNOR; PMID 34199813]
RPS27A+UBE2Q2 complex activates [this gene product] [SIGNOR; PMID 34199813]
RPS27A+UBE2R2 complex activates [this gene product] [SIGNOR; PMID 34199813]
RPS27A+UBE2S complex activates [this gene product] [SIGNOR; PMID 34199813]
RPS27A+UBE2T complex activates [this gene product] [SIGNOR; PMID 34199813]
RPS27A+UBE2U complex activates [this gene product] [SIGNOR; PMID 34199813]
RPS27A+UBE2V1 complex activates [this gene product] [SIGNOR; PMID 34199813]
RPS27A+UBE2V2 complex activates [this gene product] [SIGNOR; PMID 34199813]
RPS27A+UBE2W complex activates [this gene product] [SIGNOR; PMID 34199813]
RPS27A+UBE2Z complex activates [this gene product] [SIGNOR; PMID 34199813]
UBA52+UBE2A complex activates [this gene product] [SIGNOR; PMID 34199813]
UBA52+UBE2B complex activates [this gene product] [SIGNOR; PMID 34199813]
UBA52+UBE2C complex activates [this gene product] [SIGNOR; PMID 34199813]
UBA52+UBE2D1 complex activates [this gene product] [SIGNOR; PMID 34199813]
UBA52+UBE2D2 complex activates [this gene product] [SIGNOR; PMID 34199813]
UBA52+UBE2D3 complex activates [this gene product] [SIGNOR; PMID 34199813]
UBA52+UBE2D4 complex activates [this gene product] [SIGNOR; PMID 34199813]
UBA52+UBE2E1 complex activates [this gene product] [SIGNOR; PMID 34199813]
UBA52+UBE2E2 complex activates [this gene product] [SIGNOR; PMID 34199813]
UBA52+UBE2E3 complex activates [this gene product] [SIGNOR; PMID 34199813]
UBA52+UBE2G1 complex activates [this gene product] [SIGNOR; PMID 34199813]
UBA52+UBE2G2 complex activates [this gene product] [SIGNOR; PMID 34199813]
UBA52+UBE2H complex activates [this gene product] [SIGNOR; PMID 34199813]
UBA52+UBE2I complex activates [this gene product] [SIGNOR; PMID 34199813]
UBA52+UBE2J1 complex activates [this gene product] [SIGNOR; PMID 34199813]
UBA52+UBE2J2 complex activates [this gene product] [SIGNOR; PMID 34199813]
UBA52+UBE2K complex activates [this gene product] [SIGNOR; PMID 34199813]
UBA52+UBE2L3 complex activates [this gene product] [SIGNOR; PMID 34199813]
UBA52+UBE2L5 complex activates [this gene product] [SIGNOR; PMID 34199813]
UBA52+UBE2L6 complex activates [this gene product] [SIGNOR; PMID 34199813]
UBA52+UBE2M complex activates [this gene product] [SIGNOR; PMID 34199813]
UBA52+UBE2N complex activates [this gene product] [SIGNOR; PMID 34199813]
UBA52+UBE2NL complex activates [this gene product] [SIGNOR; PMID 34199813]
UBA52+UBE2Q1 complex activates [this gene product] [SIGNOR; PMID 34199813]
UBA52+UBE2Q2 complex activates [this gene product] [SIGNOR; PMID 34199813]
UBA52+UBE2R2 complex activates [this gene product] [SIGNOR; PMID 34199813]
UBA52+UBE2S complex activates [this gene product] [SIGNOR; PMID 34199813]
UBA52+UBE2T complex activates [this gene product] [SIGNOR; PMID 34199813]
UBA52+UBE2U complex activates [this gene product] [SIGNOR; PMID 34199813]
UBA52+UBE2V1 complex activates [this gene product] [SIGNOR; PMID 34199813]
UBA52+UBE2V2 complex activates [this gene product] [SIGNOR; PMID 34199813]
UBA52+UBE2W complex activates [this gene product] [SIGNOR; PMID 34199813]
UBA52+UBE2Z complex activates [this gene product] [SIGNOR; PMID 34199813]
UBB+UBE2A complex activates [this gene product] [SIGNOR; PMID 34199813]
UBB+UBE2B complex activates [this gene product] [SIGNOR; PMID 34199813]
UBB+UBE2C complex activates [this gene product] [SIGNOR; PMID 34199813]
UBB+UBE2D1 complex activates [this gene product] [SIGNOR; PMID 34199813]
UBB+UBE2D2 complex activates [this gene product] [SIGNOR; PMID 34199813]
UBB+UBE2D3 complex activates [this gene product] [SIGNOR; PMID 34199813]
UBB+UBE2D4 complex activates [this gene product] [SIGNOR; PMID 34199813]
UBB+UBE2E1 complex activates [this gene product] [SIGNOR; PMID 34199813]
UBB+UBE2E2 complex activates [this gene product] [SIGNOR; PMID 34199813]
UBB+UBE2E3 complex activates [this gene product] [SIGNOR; PMID 34199813]
UBB+UBE2G1 complex activates [this gene product] [SIGNOR; PMID 34199813]
UBB+UBE2G2 complex activates [this gene product] [SIGNOR; PMID 34199813]
UBB+UBE2H complex activates [this gene product] [SIGNOR; PMID 34199813]
UBB+UBE2I complex activates [this gene product] [SIGNOR; PMID 34199813]
UBB+UBE2J1 complex activates [this gene product] [SIGNOR; PMID 34199813]
UBB+UBE2J2 complex activates [this gene product] [SIGNOR; PMID 34199813]
UBB+UBE2K complex activates [this gene product] [SIGNOR; PMID 34199813]
UBB+UBE2L3 complex activates [this gene product] [SIGNOR; PMID 34199813]
UBB+UBE2L5 complex activates [this gene product] [SIGNOR; PMID 34199813]
UBB+UBE2L6 complex activates [this gene product] [SIGNOR; PMID 34199813]
UBB+UBE2M complex activates [this gene product] [SIGNOR; PMID 34199813]
UBB+UBE2N complex activates [this gene product] [SIGNOR; PMID 34199813]
UBB+UBE2NL complex activates [this gene product] [SIGNOR; PMID 34199813]
UBB+UBE2Q1 complex activates [this gene product] [SIGNOR; PMID 34199813]
UBB+UBE2Q2 complex activates [this gene product] [SIGNOR; PMID 34199813]
UBB+UBE2R2 complex activates [this gene product] [SIGNOR; PMID 34199813]
UBB+UBE2S complex activates [this gene product] [SIGNOR; PMID 34199813]
UBB+UBE2T complex activates [this gene product] [SIGNOR; PMID 34199813]
UBB+UBE2U complex activates [this gene product] [SIGNOR; PMID 34199813]
UBB+UBE2V1 complex activates [this gene product] [SIGNOR; PMID 34199813]
UBB+UBE2V2 complex activates [this gene product] [SIGNOR; PMID 34199813]
UBB+UBE2W complex activates [this gene product] [SIGNOR; PMID 34199813]
UBB+UBE2Z complex activates [this gene product] [SIGNOR; PMID 34199813]
UBC+UBE2A complex activates [this gene product] [SIGNOR; PMID 34199813]
UBC+UBE2B complex activates [this gene product] [SIGNOR; PMID 34199813]
UBC+UBE2C complex activates [this gene product] [SIGNOR; PMID 34199813]
UBC+UBE2D1 complex activates [this gene product] [SIGNOR; PMID 34199813]
UBC+UBE2D2 complex activates [this gene product] [SIGNOR; PMID 34199813]
UBC+UBE2D3 complex activates [this gene product] [SIGNOR; PMID 34199813]
UBC+UBE2D4 complex activates [this gene product] [SIGNOR; PMID 34199813]
UBC+UBE2E1 complex activates [this gene product] [SIGNOR; PMID 34199813]
UBC+UBE2E2 complex activates [this gene product] [SIGNOR; PMID 34199813]
UBC+UBE2E3 complex activates [this gene product] [SIGNOR; PMID 34199813]
UBC+UBE2G1 complex activates [this gene product] [SIGNOR; PMID 34199813]
UBC+UBE2G2 complex activates [this gene product] [SIGNOR; PMID 34199813]
UBC+UBE2H complex activates [this gene product] [SIGNOR; PMID 34199813]
UBC+UBE2I complex activates [this gene product] [SIGNOR; PMID 34199813]
UBC+UBE2J1 complex activates [this gene product] [SIGNOR; PMID 34199813]
UBC+UBE2J2 complex activates [this gene product] [SIGNOR; PMID 34199813]
UBC+UBE2K complex activates [this gene product] [SIGNOR; PMID 34199813]
UBC+UBE2L3 complex activates [this gene product] [SIGNOR; PMID 34199813]
UBC+UBE2L5 complex activates [this gene product] [SIGNOR; PMID 34199813]
UBC+UBE2L6 complex activates [this gene product] [SIGNOR; PMID 34199813]
UBC+UBE2M complex activates [this gene product] [SIGNOR; PMID 34199813]
UBC+UBE2N complex activates [this gene product] [SIGNOR; PMID 34199813]
UBC+UBE2NL complex activates [this gene product] [SIGNOR; PMID 34199813]
UBC+UBE2Q1 complex activates [this gene product] [SIGNOR; PMID 34199813]
UBC+UBE2Q2 complex activates [this gene product] [SIGNOR; PMID 34199813]
UBC+UBE2R2 complex activates [this gene product] [SIGNOR; PMID 34199813]
UBC+UBE2S complex activates [this gene product] [SIGNOR; PMID 34199813]
UBC+UBE2T complex activates [this gene product] [SIGNOR; PMID 34199813]
UBC+UBE2U complex activates [this gene product] [SIGNOR; PMID 34199813]
UBC+UBE2V1 complex activates [this gene product] [SIGNOR; PMID 34199813]
UBC+UBE2V2 complex activates [this gene product] [SIGNOR; PMID 34199813]
UBC+UBE2W complex activates [this gene product] [SIGNOR; PMID 34199813]
UBC+UBE2Z complex activates [this gene product] [SIGNOR; PMID 34199813]
E2F4 (Transcription factor E2F4) regulates transcription of [this gene product] [HTRIdb; PMID 17531812]
FOXP3 (Forkhead box protein P3) regulates transcription of [this gene product] [HTRIdb; PMID 20554955]
hsa-miR-138-5p targets the mRNA of [this gene product] [miRTarBase; PMID 24057215]
Binding partners, no direction known: GID8 [HINT, HuRI, IntAct; PMID 17467196, 33961781, 32296183]; SMAD9 [HPRD, SPIKE; PMID 15231748]

Intercellular roles and location: intracellular, transmembrane

Target: RMND5A
Identifier: Q9H871
Protein name: E3 ubiquitin-protein transferase RMND5A